(2R,3R,4S,5S)1,3,4,5-tetrahydroxy-6-oxohexan-2-aminium (cpd35505) in ModelSEED biochemistry

formula C6H13NO5, charge 0, mass 180.18; SMILES N[C@H](C=O)[C@@H](O)[C@H](O)[C@H](O)CO; InChIKey FZHXIRIBWMQPQF-KVTDHHQDSA-N

MetaCyc CPD-16887

Formed in:
- NAD + 2-amino-2-deoxy-D-mannitol <=> NADH + 2 H+ + (2R,3R,4S,5S)1,3,4,5-tetrahydroxy-6-oxohexan-2-aminium (rxn47819)
Consumed in:
- (2R,3R,4S,5S)1,3,4,5-tetrahydroxy-6-oxohexan-2-aminium => mannojirimycin (rxn46116)